Pathway figure: NEDD8-activating enzyme E1 UBA3 orchestrates the immunosuppressive microenvironment in lung adenocarcinoma via the NF-кB pathway
Paper: The NEDD8-activating enzyme E1 UBA3 orchestrates the immunosuppressive microenvironment in lung adenocarcinoma via the NF-кB pathway. Xiongzhi Lin, et al. Med Oncol. 2023;40(10):286. PMC10474176, F6
Text mining of the figure suggests these Homo sapiens genes: UBA3, CSF2, CCL2, IL1B, PDC

Caption: Working model illustrating the regulatory role of UBA3 in lung adenocarcinoma cells for promoting immune suppressive infiltrates
